MNXR129569: pyridoxal phosphatase

Reaction: 4-Pyridoxylphenylalanine (MNXM166475) + phosphate (MNXM9) = N-(5-Phospho-4-pyridoxyl)phenylalanine (MNXM168406) + H2O (WATER)
Not balanced or not checked.
Compounds:
- 4-Pyridoxylphenylalanine (MNXM166475; sabiorkM:25099)
- phosphate (MNXM9; chebi:43474), HO4P, charge -2, SMILES [H]OP(=O)([O-])[O-]
- N-(5-Phospho-4-pyridoxyl)phenylalanine (MNXM168406; sabiorkM:25100)
- H2O (WATER; mnx:WATER), H2O, charge 0, SMILES [H]O[H]
EC numbers: 3.1.3.74 (pyridoxal phosphatase)

The same reaction in each source database:
- SABIO-RK 10263: H2O + N-(5-Phospho-4-pyridoxyl)phenylalanine = Phosphate + 4-Pyridoxylphenylalanine
